# gluconate 5-dehydrogenase
KEGG ortholog K00046
Symbol: idnO
EC: 1.1.1.69

Functional classification:
  KEGG Orthology (KO) > Not Included in Pathway or Brite > Unclassified: metabolism > Enzymes with EC numbers
  Enzymes > 1. Oxidoreductases > 1.1  Acting on the CH-OH group of donors > 1.1.1  With NAD+ or NADP+ as acceptor > 1.1.1.69  gluconate 5-dehydrogenase

Genes in model organisms:
  Escherichia coli K-12 MG1655: idnO

Cross-references:
  COG: COG1028
  GO: 0008874

References:
  Klasen R et al. Biochemical characterization and sequence analysis of the gluconate:NADP 5-oxidoreductase gene from Gluconobacter oxydans. J Bacteriol 177:2637-43 (1995) PMID:7751271
